Pathway figure: Several lncRNAs work at the post-transcriptional level as competing endogenous RNAs for microRNAs, titrating microRNA effector complexes away from their mRNA targets (e.g
Paper: Crosstalk mechanisms between the WNT signaling pathway and long non-coding RNAs. Vasiliki Zarkou, et al. Noncoding RNA Res. 2018 Jun;3(2):42-53. PMC6096407, F5
Candidate Homo sapiens genes, from OCR of the figure and alias matching: HNF1A-AS1, MIR34A, SIRT1

Caption: Several lncRNAs work at the post-transcriptional level as competing endogenous RNAs for microRNAs, titrating microRNA effector complexes away from their mRNA targets (e.g. HNF1A-AS1).
